arabinooligosaccharide transport system permease protein
KEGG ortholog K17235
Symbol: araP

Pathways
* ABC transporters (map02010)

Functional classification
* KEGG Orthology (KO) > Brite Hierarchies > Protein families: signaling and cellular processes > Transporters
* Transporters > ABC transporters, prokaryotic type > Saccharide, polyol, and lipid transporters > Arabinooligosaccharide transporter

Genes in model organisms
* Bacillus subtilis subsp. subtilis 168: araP

Cross-references
* COG: COG1175
* TC: 3.A.1.1.34

References
* Ferreira MJ and Sa-Nogueira Id. A multitask ATPase serving different ABC-type sugar importers in Bacillus subtilis. J Bacteriol 192:5312-8 (2010) doi:10.1128/JB.00832-10
* Sa-Nogueira I et al. The Bacillus subtilis L-arabinose (ara) operon: nucleotide sequence, genetic organization and expression. Microbiology 143 ( Pt 3):957-69 (1997) PMID:9084180
* Sa-Nogueira I and Ramos SS. Cloning, functional analysis, and transcriptional regulation of the Bacillus subtilis araE gene involved in L-arabinose utilization. J Bacteriol 179:7705-11 (1997) PMID:9401028
